Pathway: galactose metabolism
Organism: Shigella flexneri serotype 5b (strain 8401)

Class: Carbohydrate metabolism

Member: Galactokinase, gene galK (SFV_0583), UniProt Q0T6Y7, EC 2.7.1.6
  alpha-D-galactose + ATP = alpha-D-galactose 1-phosphate + ADP + H(+) [RHEA:13553]
  Location: Cytoplasm
  Function: Catalyzes the transfer of the gamma-phosphate of ATP to D-galactose to form alpha-D-galactose-1-phosphate (Gal-1-P).
  Evidence for the pathway: by sequence model
